TMEM143 (Homo sapiens): relations recorded in Comparative Toxicogenomics Database
This database curates links between chemicals and genes. Its gene-to-gene pairs are inferred by rule, often only because both genes are linked to the same chemical, so the cited papers may not show a direct effect.

TMEM143 has its expression controlled by PPARA [PMID 19710929].
TMEM143 has its state changed by CXCL8 [PMID 25435355, 28238931]; HSPA1A [PMID 25435355, 31730894].
TMEM143 is affected by N(alpha)-methyl-L-tryptophan [PMID 31054353]; aflatoxin B1 [PMID 22100608]; benzo[a]pyrene [PMID 22228805, 25435355, 32234424]; butanal [PMID 26079696]; cisplatin [PMID 27392435]; dicrotophos [PMID 28302478]; doxorubicin [PMID 29803840]; leflunomide [PMID 28988120]; paracetamol [PMID 25704631, 33387578]; pirinixic acid [PMID 19710929]; sodium arsenite [PMID 25879800]; sunitinib [PMID 31533062]; urethane [PMID 28818685]; valproic acid [PMID 29154799].